Automatic matches of the figure's words to Homo sapiens gene names (unchecked): BCR, TLR4, IRAK1, BCL10, IRAK4, CARD11, MALT1, RELA

Caption: NF-κB activation in B cells. Proposed signal integration during BCR and TLR4 crosstalk. Differential (sequential) complex configuration is indicated by the use of complementary colors.
Paper: B cell antigen receptor-induced activation of an IRAK4-dependent signaling pathway revealed by a MALT1-IRAK4 double knockout mouse model. Almut Dufner, et al. Cell Commun Signal. 2011;9:6-6. PMC3061960, F5
Pathway figure: NFKB activation in B cells
